A KEGG ortholog group

[Functional classification]
  KEGG Orthology (KO) > Brite Hierarchies > Protein families: genetic information processing > Membrane trafficking
  Membrane trafficking > Exocytosis > Small GTPases and associated proteins > Rab associated proteins
  Membrane trafficking > SNARE > VAMP, Ykt6, Sec22 (R) > Tomosyn

This ortholog is syntaxin-binding protein 5.
KEGG ortholog K08518
Symbol: STXBP5, SRO7_77

[Genes in model organisms]
  Homo sapiens (human): STXBP5, STXBP5L
  Mus musculus (house mouse): Stxbp5l, Stxbp5
  Drosophila melanogaster (fruit fly): Tomosyn
  Caenorhabditis elegans (nematode): tom-1
  Saccharomyces cerevisiae (budding yeast): SRO77, SRO7
  Arabidopsis thaliana (thale cress): AT5G05570
  Rattus norvegicus (rat): Stxbp5l, Stxbp5
  Danio rerio (zebrafish): stxbp5a, stxbp5l, stxbp5b
  Schizosaccharomyces pombe (fission yeast): sro7
  Oryza sativa japonica (Japanese rice): 4344388

[Cross-references]
  COG: COG2319
  GO: 0019905

[References]
  Zhu Q et al. Syntaxin-binding protein STXBP5 inhibits endothelial exocytosis and promotes platelet secretion. J Clin Invest 124:4503-16 (2014) doi:10.1172/JCI71245
  Lehman K et al. Yeast homologues of tomosyn and lethal giant larvae function in exocytosis and are associated with the plasma membrane SNARE, Sec9. J Cell Biol 146:125-40 (1999) doi:10.1083/jcb.146.1.125
  Rossi G et al. In vitro reconstitution of Rab GTPase-dependent vesicle clustering by the yeast lethal giant larvae/tomosyn homolog, Sro7. J Biol Chem 290:612-24 (2015) doi:10.1074/jbc.M114.595892
